Caption: The proposed biosynthetic pathway for bitter acids and in hop glandular trichomes. The major prenylation steps in the pathway are highlighted in red, and the possible R group in acylphloroglucinols, -acylphloroglucinols, and bitter acids are isobutyryl, isopropyl, and butan-2-yl groups. CCL, Carboxyl CoA ligase; CHS, chalcone synthase; CoASH, CoA; MT, methyltransferase.
Paper: A Heteromeric Membrane-Bound Prenyltransferase Complex from Hop Catalyzes Three Sequential Aromatic Prenylations in the Bitter Acid Pathway. Haoxun Li, et al. Plant Physiol. 2015 Mar;167(3):650-659. PMC4348772, F1
Pathway figure: The proposed biosynthetic pathway for bitter acids and  in hop glandular trichomes
